Pathway figure: Wnt signaling pathway and its inhibition by AB aggregates
Paper: The role of Wnt signaling in neuronal dysfunction in Alzheimer's Disease. Nibaldo C Inestrosa, et al. Mol Neurodegener. 2008;3:9-9. PMC2515306, Figure 1
Possible Homo sapiens genes, matched automatically to the figure's text: LRP6, LRP5, APC, GSK3B, TEF

Caption: The Wnt signaling pathway and its inhibition by Aβ aggregates. First when the Wnt ligand is available, the Fz receptor together with LRP5/6 translates its signal through Dvl, which in turn inactivates GSK-3β in the cytoplasmic destruction complex. This allows β-catenin to accumulate in the cytoplasm, and subsequently to move to the nucleus, where it binds to TCF/LEF transcription factors activating Wnt target gene transcription (Left Panel). On the other hand, when the Aβ aggregates become available, the signaling through the Wnt pathway might be affected: GSK-3β activates, β-catenin destroyed, and the Wnt mediated gene transcription is stopped (Right Panel). Several potential mechanisms of how Aβ aggregates affect Wnt signaling might be possible: (a) Aβ may bind to the Wnt ligand (scavenger effect), (b) Aβ may directly interact with the Fz receptor, (c) Dkk-1 may become available and block the transduction at the receptor level, or (d) Aβ may affect calcium flux by direct activation of the α7-nicotinic ACh and/or NMDA receptors. As a consequence, GSK-3β is activated and β-catenin function attenuated.
